dipeptidase E (EC 3.4.13.21): catalytic mechanism

Aspartyl peptidase has unique substrate specificity for Asp-Xaa dipeptides and Asp-Gly-Gly tripeptide. Not classified in any known peptidase family. Convergent evolution accounts for catalytic triad His157, Ser120, Glu192. Found in bacteria and recently found to be present in isolated eukaryotes. This protein is a member of the MEROPS peptidase family S51 (dipeptidase E, clan PC).
Reference protein: Peptidase E, pepE (P36936) of Salmonella typhimurium (strain LT2 / SGSC1412 / ATCC 700720)
Reaction: water (CHEBI:15377) + Asp-Gly (CHEBI:73450) => L-aspartic acid (CHEBI:17053) + glycine (CHEBI:15428)

Mechanism proposal 1 (rating 3 of 3): Nucleophilic attack by activated Ser120 on peptide bond. Protonation of leaving group by His157. Transition state stabilisation by oxyanion hole (Ala121 and Gly88 main chain amides); hydrolysis of acyl enzyme intermediate by His157 activated water molecule.
Step 1. 
References: Peptidase E, a Peptidase Specific for N-Terminal Aspartic Dipeptides, Is a Serine Hydrolase (PMID:10762256); The structure of aspartyl dipeptidase reveals a unique fold with a Ser-His-Glu catalytic triad (PMID:11106384)

Catalytic residues:
- Gly88 (Gly88 in PDB 1fy2 chain A, CATH 3.40.50.880), main-N: electrostatic stabiliser
- Glu192 (Glu192 in PDB 1fy2 chain A, CATH 3.40.50.880): electrostatic stabiliser
- Ser120 (Ser120 in PDB 1fy2 chain A, CATH 3.40.50.880): covalent catalysis
- Ala121 (Ala121 in PDB 1fy2 chain A, CATH 3.40.50.880), main-N: electrostatic stabiliser
- His157 (His157 in PDB 1fy2 chain A, CATH 3.40.50.880): proton shuttle (general acid/base)
